Operon: purMN
Species: Escherichia coli K-12 MG1655
Database: RegulonDB 14.5
Location: 2621197-2622872, forward strand
Promoter sequences: the transcription start is the capital letter

Genes in order:
1. purM (b2499): phosphoribosylformylglycinamide cyclo-ligase
2. purN (b2500): phosphoribosylglycinamide formyltransferase 1

Transcription units:
- purM, purN, from promoter purMp (sigma70), start -44 from purM, sequence tgcaaaaaggttgtgtaaagcagtctcgcaaacgtttgctttccctgttagaattgcgccGaattttatttttctaccgca; repressed by FNR, PurR-hypoxanthine. Unrated evidence, PMID 1371255, 2644189, 3301838, 28644990, 22152010.
